Pathway: L-homocysteine biosynthesis
Organism: Chromobacterium violaceum (strain ATCC 12472 / DSM 30191 / JCM 1249 / CCUG 213 / NBRC 12614 / NCIMB 9131 / NCTC 9757 / MK)

Class: Amino-acid biosynthesis

Sub-pathway: L-homocysteine from S-adenosyl-L-homocysteine
Step 1 of 1: Adenosylhomocysteinase, gene ahcY (CV_0965), UniProt Q7NZF7, EC 3.13.2.1
  S-adenosyl-L-homocysteine + H2O = L-homocysteine + adenosine [RHEA:21708]
  Cofactors: NAD(+)
  Location: Cytoplasm
  Evidence for the pathway: by sequence model
